Benzo[a]pyrene-9,10-oxide (Homo sapiens): relations recorded in Recon X
Pathway Commons derived these pairs by rule from the database's reactions. Any PMIDs belong to those reactions, and may not test the pair.

Benzo[a]pyrene-9,10-oxide is produced from 9,10-Dihydroxybenzo[a]pyrene.
Benzo[a]pyrene-9,10-oxide is used to produce 9,10-Dihydroxybenzo[a]pyrene.